Relations of Homo sapiens AK3 in KEGG, through Pathway Commons
The pairs below are inferred automatically from reactions and complexes. Any citations are for those, not for the pair itself.

AK3 catalyses a step that follows the step catalysed by A4GALT; ABO; ALG13; ALG14; ALG5; B3GALNT1; B3GALT1; B3GALT2; B3GALT4; B3GALT5; B3GALT6; B3GAT2; B3GNT3; B3GNT5; B3GNT6; B4GALNT1; B4GALT1; B4GALT2; B4GALT3; B4GALT4; B4GALT6; B4GALT7; B4GAT1; C1GALT1; CHPF2.
AK3 catalyses a step that follows the step catalysed by CHSY1; CSGALNACT2; DPM2; ENTPD2; EXT1; EXTL1; EXTL3; GALC; GALNT4; GBGT1; GCNT1; GCNT2; GCNT3; GCNT4; GLB1; GNE; GUK1; GYS2; MGAT1; MGAT2; MGAT3; MGAT4B; MGAT4C; MGAT5; NADK.
AK3 catalyses a step that follows the step catalysed by NNT; NTPCR; PFKP; PIGA; PIGC; PIGH; PIGP; PIGQ; PIGY; PLOD3; UGCG; UGT1A1; UGT1A10; UGT1A3; UGT1A4; UGT1A5; UGT1A6; UGT1A7; UGT1A8; UGT1A9; UGT2A1; UGT2A2; UGT2A3; UGT2B10; UGT2B11.
AK3 catalyses a step that follows the step catalysed by UGT2B15; UGT2B17; UGT2B28; UGT2B4; UGT2B7; UGT8; XYLT1; XYLT2.
AK3 catalyses a step that precedes the step catalysed by ACSL4 [PMID 9784915, 10479480, 10675551, 11485571, 11707336]; ACSM5; ACSS2; ADK; ADPGK; ASNS; ASS1; CARNS1; FBP1; GMPS; HLCS; LIPT1; NADSYN1; NME1 [PMID 9924799]; NME1-NME2; NME2 [PMID 9924799]; NME3; NME4 [PMID 9099850, 11485571]; NME6; NME7; PAPSS2; PFKP; PKLR [PMID 3126495]; PKM [PMID 1854723]; PPCS.
AK3 catalyses a step that precedes the step catalysed by SEPHS1; SLC27A5.